Organism: Helicobacter pylori (strain Shi470)

Sub-pathway: biotin from 7,8-diaminononanoate
Step 1 of 2: ATP-dependent dethiobiotin synthetase BioD, gene bioD (HPSH_00145), UniProt B2UW31, EC 6.3.3.3
  (7R,8S)-7,8-diammoniononanoate + CO2 + ATP = (4R,5S)-dethiobiotin + ADP + phosphate + 3 H(+) [RHEA:15805]
  Cofactors: Mg(2+)
  Location: Cytoplasm
  Evidence for the pathway: by sequence model
Step 2 of 2: Biotin synthase, gene bioB (HPSH_07170), UniProt B2UVE8, EC 2.8.1.6
  (4R,5S)-dethiobiotin + (sulfur carrier)-SH + 2 reduced [2Fe-2S]-[ferredoxin] + 2 S-adenosyl-L-methionine = (sulfur carrier)-H + biotin + 2 5'-deoxyadenosine + 2 L-methionine + 2 oxidized [2Fe-2S]-[ferredoxin] [RHEA:22060]
  Cofactors: [4Fe-4S] cluster, [2Fe-2S] cluster
  Function: Catalyzes the conversion of dethiobiotin (DTB) to biotin by the insertion of a sulfur atom into dethiobiotin via a radical-based mechanism.
  Evidence for the pathway: by sequence model

Pathway: biotin biosynthesis (cofactor biosynthesis) in Helicobacter pylori (strain Shi470).
